BMP4-mediated anti-cancer effects in ER+ breast cancer
Cytokine sensitivity screening highlights BMP4 pathway signaling as a therapeutic opportunity in ER+ breast cancer. Kevin Shee, et al. FASEB J. 2019 Feb;33(2):1644-1657. PMC6338642, F7

Model of BMP4-mediated anti-cancer effects in ER+ breast cancer. BMP4 activates ALK3 to drive P-SMAD1/5, leading to transcriptional changes. p21 (CDKN1A) induction drives cell-cycle arrest via inhibition of multiple CDKs, which inhibit P-Rb and G1-to-S cell-cycle transition. Estrogens induce ER transcriptional activity, including upregulation of cyclin D1, which drives CDK4/6 activation and G1-to-S transition. Anti-estrogens and CDK4/6i antagonize these events.

Candidate Homo sapiens genes, from OCR of the figure and alias matching: BMP4, SMAD5, SMAD1, CDK4, SMAD4, CDK6, CCND1
